Ncoa6, nuclear receptor coactivator 6 (Mus musculus)

Lipid-related gene in the LIPID MAPS Proteome Database (LMP002467). Gene ID 56406. UniProt Q5XJV5.

Synonyms: AIB3; ASC-2; ASC2; NRC; Ncoa7; PRIP; RAP250; mKIAA0181
Map Location: 2 H2 2
GO function: chromatin binding (IDA); transcription coactivator activity (IDA)
GO process: brain development (IMP); cellular response to DNA damage stimulus (ISO); heart development (IMP); labyrinthine layer blood vessel development (IMP); positive regulation of transcription, DNA-templated (IDA)
GO component: histone methyltransferase complex (ISO); nucleus (IDA); transcription factor complex (IDA)
Domains: Nuclear receptor coactivator 6